# transcription factor jun-D
KEGG ortholog K04449
Symbol: JUND

## Pathways
* MAPK signaling pathway (map04010)
* Osteoclast differentiation (map04380)
* IL-17 signaling pathway (map04657)
* Parathyroid hormone synthesis, secretion and action (map04928)

## Functional classification
* KEGG Orthology (KO) > Brite Hierarchies > Protein families: genetic information processing > Transcription factors
* Transcription factors > Eukaryotic type > Basic leucine zipper (bZIP) > AP-1(-like) components, Jun

## Genes in model organisms
* Homo sapiens (human): JUND
* Mus musculus (house mouse): Jund
* Rattus norvegicus (rat): Jund
* Danio rerio (zebrafish): jund

## References
* Berger I and Shaul Y. Structure and function of human jun-D. Oncogene 6:561-6 (1991) PMID:1903194
